# rhoptry neck protein 4
KEGG ortholog K14146
Symbol: RON4

[Pathways]
  Toxoplasmosis (map05145)
